Flahaut2013 - Genome-scale metabolic model of L.lactis (MG1363) (BioModels MODEL1310300000): Putative Transporters
Organism: Lactococcus lactis
1 reaction and 1 gene.

reaction | equation | compartment | EC | gene rule | PMID
4 aminobutyrateglutamate antiport | 4_Aminobutanoate [cytoplasm] + L_Glutamate [extracellular] <=> 4_Aminobutanoate [extracellular] + L_Glutamate [cytoplasm] | several | - | llmg_1178 | -